Organism: Homo sapiens
Category: Metabolite Pathway / Drug Action

## Summary
Procainamide is a class 1A antidysrythmIc as well as an anesthetic that is used to treat ventricular dysrhythmias, tachycardia and atrial fibrillation. Procainamide mainly inhibits sodium channels protein type 5 subunit alpha but also inhibits the potassium voltage gated channel subfamily H member 2. The main antidysrythmIc effect is mediated through the sodium channel blockage though. Phenytoin slows the rate of rise in the pacemaker potential and shortens the plateau phase of atrial and ventricular myocytes as well as purkinje fibre cells as they have 'fast' action potential. This converts a one way block into a two block effectively stopping the circus rhythm irregularity. Procainamide works through use-dependent blockage meaning that it preferentially binds to the inactivate state of the sodium channel. The more active the channel the more chances procainamide can bind to the channel and block it. Procainamide can be administered through either oral or intravenous routes with both having a relatively short half-life of 2.5 to 4.5 hours. Some side effects of using procainamide may include cardiac toxicity, bradycardia, hypotension, drug-induced lupus erythematosus-like syndrome, and blood dyscrasias.

## Proteins
Voltage-dependent P/Q-type calcium channel subunit alpha-1A (CACNA1A, O00555); Voltage-dependent L-type calcium channel subunit beta-1 (CACNB1, Q02641); Voltage-dependent calcium channel subunit alpha-2/delta-2 (CACNA2D2, Q9NY47); Ryanodine receptor 2 (RYR2, Q92736); Tropomyosin alpha-1 chain (TPM1, P09493); Tropomyosin beta chain (TPM2, P07951); Sodium channel protein type 5 subunit alpha (SCN5A, Q14524); Potassium voltage-gated channel subfamily D member 3 (KCND3, Q9UK17); Kv channel-interacting protein 2 (KCNIP2, Q9NS61); Potassium voltage-gated channel subfamily E member 2 (KCNE2, Q9Y6J6); Potassium voltage-gated channel subfamily H member 2 (KCNH2, Q12809); Putative Dol-P-Glc:Glc(2)Man(9)GlcNAc(2)-PP-Dol alpha-1,2-glucosyltransferase (ALG10B, Q5I7T1); Potassium voltage-gated channel subfamily KQT member 1 (KCNQ1, P51787); Potassium voltage-gated channel subfamily E member 1 (KCNE1, P15382); ATP-binding cassette sub-family C member 8 (ABCC8, Q09428); ATP-sensitive inward rectifier potassium channel 8 (KCNJ8, Q15842); ATP-sensitive inward rectifier potassium channel 11 (KCNJ11, Q14654); ATP-binding cassette sub-family C member 9 (ABCC9, O60706); Inward rectifier potassium channel 2 (KCNJ2, P63252); Inward rectifier potassium channel 4 (KCNJ4, P48050); Potassium voltage-gated channel subfamily A member 5 (KCNA5, P22460); Disks large homolog 1 (DLG1, Q12959); G protein-activated inward rectifier potassium channel 1 (KCNJ3, P48549); G protein-activated inward rectifier potassium channel 4 (KCNJ5, P48544); Potassium channel subfamily K member 1 (KCNK1, O00180); Potassium/sodium hyperpolarization-activated cyclic nucleotide-gated channel 4 (HCN4, Q9Y3Q4); Voltage-dependent T-type calcium channel subunit alpha-1H (CACNA1H, O95180); Voltage-dependent T-type calcium channel subunit alpha-1G (CACNA1G, O43497); cAMP-dependent protein kinase catalytic subunit alpha (PRKACA, P17612); cAMP-dependent protein kinase type I-alpha regulatory subunit (PRKAR1A, P10644)

## Compounds and other labels in the diagram
Calcium; Potassium; Procainamide; Sodium; Troponin

## References
PMID 29126136, PMID 346289, PMID 6084435, PMID 15046072, PMID 8809036, PMID 11159936, PMID 21349352, PMID 23280837, PMID 28895081, PMID 11287421, PMID 10676964, PMID 11263977, PMID 11034315, PMID 11101505, PMID 15368194, PMID 19412172, PMID 8159766, PMID 9600240

Pathway: Procainamide Action Pathway (New) (SMP0126265, PW127854)